MNXR173964: anthocyanidin reductase

Reaction: 2 NAD(P) + Flavan-3-ols = 2 NAD(P)H + Anthocyanidins
Not balanced or not checked.
Compounds:
- NAD(P) (MNXM137; metacycM:NAD-P-OR-NOP), C21H25N7O14P2*, charge -1, SMILES [*]O[C@@H]1[C@H](O)[C@@H](COP(=O)([O-])OP(=O)([O-])OC[C@H]2O[C@@H]([N+]3=CC=CC(C(N)=O)=C3)[C@H](O)[C@@H]2O)O[C@H]1N1C=NC2=C(N)N=CN=C21
- Flavan-3-ols (MNXM512069; seedM:cpd27072), C15H4O2*10, charge 0, SMILES [*]C1=C([*])C([*])=C([C@H]2OC3=C([*])C([*])=C([*])C([*])=C3C([*])C2O)C([*])=C1[*]
- NAD(P)H (MNXM162231; metacycM:NADH-P-OR-NOP), C21H26N7O14P2*, charge -2, SMILES [*]O[C@@H]1[C@H](O)[C@@H](COP(=O)([O-])OP(=O)([O-])OC[C@H]2O[C@@H](N3C=CCC(C(N)=O)=C3)[C@H](O)[C@@H]2O)O[C@H]1N1C=NC2=C1N=CN=C2N
- Anthocyanidins (MNXM491517; seedM:cpd22375), C15H2O*9, charge 1, SMILES [*]C1=CC2=C([*])C([*])=C([*])C=C2[O+]=C1C1=C([*])C([*])=C([*])C([*])=C1[*]
EC numbers: 1.3.1.77 (anthocyanidin reductase [(2R,3R)-flavan-3-ol-forming])

The same reaction in each source database:
- ModelSEED rxn17224 (anthocyanidin reductase; 1.3.1.77-RXN.c; AtANR; MtANR; flavan-3-ol:NAD(P)+ oxidoreductase): Flavan-3-ols + 2 NAD-P-OR-NOP = H+ + Anthocyanidins + 2 NADH-P-OR-NOP
